Cspg4 (MGI:MGI:2153093)
Organism: Mus musculus
Type: Gene Ontology causal activity model

Annotated activities:
- Cspg4 has coreceptor activity [direct assay: PMID 26437238]
- Cspg4 acts causally upstream of or within platelet-derived growth factor receptor signaling pathway [direct assay: PMID 26437238]
- Cspg4 acts causally upstream of or within glial cell migration (results in movement of oligodendrocyte) [direct assay: PMID 10366628]
- Cspg4 acts causally upstream of or within substrate-dependent cell migration [genetic interaction: PMID 26437238]
- Cspg4 acts causally upstream of or within ruffle assembly [direct assay: PMID 26437238]
- Cspg4 acts causally upstream of or within positive regulation of MAPK cascade [mutant phenotype: PMID 10036240]
- Cspg4 has protein binding; input Ston1 [physical interaction: PMID 26437238]
Other statements:
- Cspg4 (located in cell projection) [direct assay: PMID 26437238]
- Cspg4 (located in plasma membrane) [direct assay: PMID 11668599]
- Cspg4 (located in ruffle) [direct assay: PMID 26437238]